Cycloheximide
Chlorocebus aethiops, Comparative Toxicogenomics Database, MeSH D003513

Effects on cell and tissue processes:
- Cycloheximide inhibits the reaction [fumonisin B1 results in increased cell death], in Kidney, Cell Line (PMID 25925693)
